Complex: TFIIH transcription factor subcomplex, cdk7-specific
Species: Homo sapiens
Database: CORUM
Functions: nucleus; regulation of DNA-templated transcription
Cell line: HeLa cells
Purification: coimmunoprecipitation; cosedimentation through density gradient
Reference: PMID 9130708

Subunits (6):
- GTF2H1 (general transcription factor IIH subunit 1): General transcription factor IIH subunit 1
- GTF2H3 (general transcription factor IIH subunit 3): General transcription factor IIH subunit 3
- GTF2H2 (general transcription factor IIH subunit 2): General transcription factor IIH subunit 2
- GTF2H4 (general transcription factor IIH subunit 4): General transcription factor IIH subunit 4
- ERCC2 (ERCC excision repair 2, TFIIH core complex helicase subunit): General transcription and DNA repair factor IIH helicase subunit XPD
- ERCC3 (ERCC excision repair 3, TFIIH core complex helicase subunit): General transcription and DNA repair factor IIH helicase/translocase subunit XPB
